MNXR123265: reaction in the MetaNetX namespace

Reaction: acetate (MNXM26) + a partially deacetylated poly-beta-1,6-N-acetyl-D-glucosamine (MNXM732299) = poly-beta-1,6-N-acetyl-D-glucosamine (MNXM726757) + H2O (WATER)
Mass and charge balanced.
Compounds:
- acetate (MNXM26; chebi:30089), C2H3O2, charge -1, SMILES CC(=O)[O-]
- a partially deacetylated poly-beta-1,6-N-acetyl-D-glucosamine (MNXM732299; metacycM:CPD0-1193), C30H51N4O20*2, charge 1, SMILES [*]OC[C@H]1O[C@@H](OC[C@H]2O[C@@H](OC[C@H]3O[C@@H](OC[C@H]4O[C@@H](O[*])[C@H](NC(C)=O)[C@@H](O)[C@@H]4O)[C@H](NC(C)=O)[C@@H](O)[C@@H]3O)[C@H]([NH3+])[C@@H](O)[C@@H]2O)[C@H](NC(C)=O)[C@@H](O)[C@@H]1O
- poly-beta-1,6-N-acetyl-D-glucosamine (MNXM726757; metacycM:CPD0-1192), C32H52N4O21*2, charge 0, SMILES [*]OC[C@H]1O[C@@H](OC[C@H]2O[C@@H](OC[C@H]3O[C@@H](OC[C@H]4O[C@@H](O[*])[C@H](NC(C)=O)[C@@H](O)[C@@H]4O)[C@H](NC(C)=O)[C@@H](O)[C@@H]3O)[C@H](NC(C)=O)[C@@H](O)[C@@H]2O)[C@H](NC(C)=O)[C@@H](O)[C@@H]1O
- H2O (WATER; mnx:WATER), H2O, charge 0, SMILES [H]O[H]
EC numbers: 3.5.1

The same reaction in each source database:
- MetaCyc RXN0-5414: poly-beta-1,6-N-acetyl-D-glucosamine + H2O => a partially deacetylated poly-beta-1,6-N-acetyl-D-glucosamine + acetate
